Text mining of the figure suggests these Homo sapiens genes: UGT3A1, SGPP1, APOA5, SPTLC3, ACMSD, LIPC, CYP3A5, PDXDC1, APOE, BHMT, CBS, CYP2C8, NUBP2, MBOAT7, ELOVL2, SLCO1B1, PEX5L, FADS1, AGXT, ALX3, DMBX1, PSPH, ACADS, ACADM, NASP, SLC6A12, ALOX12, GBA3, SCD, PHGDH, AHR, ABCC1, CPS1, IVD, SLC13A5, SNAI2, ANKH, SCAPER, SLC7A6, PAOX, CETP, COMT, RNF167, MGAM, GCDH, PRODH, CYP2C9, HPS5, HEATR4, SH2B3, SLC5A11, ALDH18A1, ACSM2A, PYROXD2, GCKR, KLKB1, TDO2, ARSA, NAT8, ISYNA1, SLC6A20, ANPEP, KNG1, OPLAH, GLS2, GOT2, FUT2, SLC16A10, DDC, PAH, ACSM5, ASPG, ABO, FMO3, PM20D2, ABCC4, GADL1, GMPR

Caption: Network integrating gene–metabolite associations and metabolite–metabolite correlations. Individual metabolites are lumped by pathway (colored circles) and colored by their general metabolic properties (see legend). Genetic loci (gray diamonds) are annotated by the gene that is most likely affected by the variant. Green edges between loci and metabolites represent significant genetic associations with metabolic traits. Gray edges between metabolites represent significant partial correlations between metabolic traits. The highlighted sub-network (shaded box) is further discussed in Figure . The full network is freely accessible in digital format at http://gwas.eu/si [figure adapted from Figure 2 by Shin et al., Nature Genetics, 2014 ()].
Paper: Genetics of human metabolism: an update. Gabi Kastenmüller, et al. Hum Mol Genet. 2015 Oct 15;24(R1):R93-R101. PMC4572003, F2
Pathway figure: Network integrating gene–metabolite associations and metabolite–metabolite correlations
